Mechanism of arteriogenesis
Growth Hormone (GH) and Cardiovascular System. Diego Caicedo, et al. Int J Mol Sci. 2018 Jan;19(1):290. PMC5796235, F6

Mechanism of arteriogenesis. Oxidative stress at endothelial cell level produces LDL oxidation (ox-LDL) and foam cells formation that compose atheroma plaque, and, in the end, determine the vessels occlusion. After an arterial occlusion (a), the increase in shear stress forces through the collateral vessels (b, c) activates shear stress genes (SSRE) triggering the arteriogenic response. Adhesion molecules (CAM) and some cytokines such as MCP-1 are produced by the endothelial cells, attracting monocytes and lymphocytes from the blood to the vascular wall that start up the vascular remodeling (b1,c1). eNOs is also activated, increasing NO that produces vasodilation, inhibits SMC growing and the oxidation of LDL molecules. These facts lead to the control of the atheroma plaque, lowering oxidative stress. GH contributes to increase NO pathway by activating the Pi3K/Akt pathway. NO: nitric oxide; eNOS: endothelial nitric oxide synthase; ox-LDL: oxidized low density lipoprotein; GH: growth hormone; GHR: GH receptor; SSRE: shear stress response elements (promoter sequences that mediates the responsiveness of endothelial genes to shear stress); SMC: smooth muscle cells. Blue arrows indicate stimulation. Red line indicates inhibition of SMC growth and inhibition of ox-LDL. Black arrow indicates the absence of blood flow after the occlusion, due to the lack of enlargement of collateral arterioles.
